# ZIM2
Organism: Homo sapiens
Identifier: Q9NZV7
Protein name: Zinc finger imprinted 2

Regulation collected from pathway and interaction resources:
1. Signalling regulators without a cited paper, each activates ZIM2: CSNK1G1 [Wang]
2. Binding partners, no direction known: EPM2AIP1 [HuRI, IntAct; PMID 32296183]

Intercellular roles and location: intracellular